dimethylallyl-diphosphate:2-acyl-4-prenylphloroglucinol 6-dimethylallyltransferase
KEGG reaction R11611

Equation
Dimethylallyl diphosphate + 2-Acyl-4,6-bisprenylphloroglucinol <=> Diphosphate + 2-Acyl-4,6,6-trisprenylcyclohexa-2,4-dien-1-one

Compounds
Diphosphate (C00013, H4P2O7)
Dimethylallyl diphosphate (C00235, C5H12O7P2)
2-Acyl-4,6-bisprenylphloroglucinol (C21500, C17H21O4R)
2-Acyl-4,6,6-trisprenylcyclohexa-2,4-dien-1-one (C21501, C22H29O4R)

Enzymes
2-acyl-4-prenylphloroglucinol 6-prenyltransferase (EC 2.5.1.137)

Cross-references
RHEA: 51763
